Reaction: L-alanine + di-trans,octa-cis-undecaprenyl diphosphate + PG = N-acetylmuramoyl-(N-acetyl-D-glucosamine)-L-alanyl-D-glutamyl-L-lysyl-D-alanyl-D-alanine-diphosphoundecaprenol + D-aspartate
Not balanced or not checked.
Compounds:
- L-alanine (MNXM1105732; chebi:57972), C3H7NO2, charge 0, SMILES C[C@H]([NH3+])C(=O)[O-]
- di-trans,octa-cis-undecaprenyl diphosphate (MNXM1364683; chebi:58405), C55H89O7P2, charge -3, SMILES CC(C)=CCC/C(C)=C/CC/C(C)=C/CC/C(C)=C\CC/C(C)=C\CC/C(C)=C\CC/C(C)=C\CC/C(C)=C\CC/C(C)=C\CC/C(C)=C\CC/C(C)=C\COP(=O)([O-])OP(=O)([O-])[O-]
- PG (MNXM96671; seedM:cpd16231)
- N-acetylmuramoyl-(N-acetyl-D-glucosamine)-L-alanyl-D-glutamyl-L-lysyl-D-alanyl-D-alanine-diphosphoundecaprenol (MNXM12368; seedM:cpd16219)
- D-aspartate (MNXM1364496; chebi:29990), C4H6NO4, charge -1, SMILES [NH3+][C@H](CC(=O)[O-])C(=O)[O-]

The same reaction in each source database:
- ModelSEED: D-Aspartate + N-acetylmuramoyl-(N-acetyl-D-glucosamine)-L-alanyl-D-glutamyl-L-lysyl-D-alanyl-D-alanine-diphosphoundecaprenol = L-Alanine + Bactoprenyl diphosphate + PG

Names: rll_509

Source identifiers: ModelSEED rxn11312
MetaNetX MNXR136609
